Reaction: Pyruvate + Propanal <-> 4-Hydroxy-2-oxohexanoate (SABIO-RK)

Burkholderia xenovorans: 4-hydroxy-2-oxohexanoate aldolase (EC 4.1.3.43).
  - 4-Hydroxy-2-oxohexanoate => Pyruvate + Propanal; rate law Michaelis-Menten; recombinant; pH 8, 25 °C; Km(4-Hydroxy-2-oxohexanoate) 0.000117 ± 1e-05 M, kcat 3.9 ± 0.2 s^-1, concentration(Mn2+) 0.001 M, kcat/Km(4-Hydroxy-2-oxohexanoate) 3.3e+05 ± 2e+04 M^-1 s^-1, concentration(unknown compound) 0.01 mg/ml
Burkholderia xenovorans: 4-hydroxy-2-oxohexanoate aldolase (EC 4.1.3.43), bphI (P51015), TTHB247 (Q53WH9), TTHB247 (Q53WH9). Source: Protein-protein interactions and substrate channeling in orthologous and chimeric aldolase-dehydrogenase complexes (PMID 22316175).
  - 4-Hydroxy-2-oxohexanoate => Pyruvate + Propanal; cofactor Mn2+; rate law Michaelis-Menten; recombinant; pH 8, 25 °C; kcat 2.1 ± 0.03 s^-1, concentration(Mn2+) 0.001 M, kcat/Km(4-Hydroxy-2-oxohexanoate) 1.1e+05 ± 500 M^-1 s^-1, concentration(unknown compound) 0.01 mg/ml, Km(4-Hydroxy-2-oxohexanoate) 0.000199 ± 1e-05 M
Burkholderia xenovorans LB400: 4-hydroxy-2-oxovalerate aldolase (EC 4.1.3.39), bphI (P51015). Source: Comparison of two metal-dependent pyruvate aldolases related by convergent evolution: substrate specificity, kinetic mechanism, and substrate channeling (PMID 20364820).
  - Propanal + Pyruvate => 4-Hydroxy-2-oxohexanoate; cofactor Mn2+; rate law Michaelis-Menten; recombinant; pH 8, 25 °C; concentration(Pyruvate) 0.1 M, Km(Propanal) 0.1359 ± 0.0096 M, kcat 1.79 ± 0.07 s^-1, kcat/Km(Propanal) 13.2 ± 1.1 M^-1 s^-1, concentration(Mn2+) 0.002 M, concentration(unknown compound) 0.12 mg/ml
Burkholderia xenovorans LB400: 4-hydroxy-2-oxovalerate aldolase (EC 4.1.3.39), bphI (P51015), bphJ (Q79AF6), bphI (P51015). Source: Characterization of an aldolase-dehydrogenase complex that exhibits substrate channeling in the polychlorinated biphenyls degradation pathway (PMID 19476337).
  - 4-Hydroxy-2-oxohexanoate => Pyruvate + Propanal; cofactor Mn2+; rate law Michaelis-Menten; recombinant; pH 8, 25 °C; concentration(4-Hydroxy-2-oxohexanoate) 1.8e-05 to 0.0018 M, concentration(Mn2+) 0.001 M, kcat/Km(4-Hydroxy-2-oxohexanoate) 2.1e+04 ± 3000 M s^-1, Km(4-Hydroxy-2-oxohexanoate) 0.00018 ± 2e-05 M, concentration(unknown compound) 0.002 mg/ml, kcat 3.8 ± 0.2 s^-1
Escherichia coli: Aldehyde-lyases (EC 4.1.2), hpcH (Q47098). Source: Comparison of two metal-dependent pyruvate aldolases related by convergent evolution: substrate specificity, kinetic mechanism, and substrate channeling (PMID 20364820).
  - Propanal + Pyruvate => 4-Hydroxy-2-oxohexanoate; cofactor Co2+; rate law Michaelis-Menten; recombinant; pH 8, 25 °C; concentration(Pyruvate) 0.1 M, concentration(unknown compound) 0.0077 mg/ml, kcat 358.4 ± 3.5 s^-1, kcat/Km(Propanal) 1.09e+04 ± 300 M^-1 s^-1, Km(Propanal) 0.0329 ± 0.0009 M, concentration(Co2+) 0.002 M
Escherichia coli: 4-hydroxy-2-oxoheptanedioate aldolase (EC 4.1.2.52), hpcH (Q47098). Source: Purification and biochemical characterization of a pyruvate-specific class II aldolase, HpaI (PMID 15996099).
  - 4-Hydroxy-2-oxohexanoate => Propanal + Pyruvate; cofactor Co2+; rate law Substrate inhibition; recombinant; pH 8, 25 °C; Km(4-Hydroxy-2-oxohexanoate) 0.00016 ± 1e-05 M, kcat/Km(4-Hydroxy-2-oxohexanoate) 1.46e+06 M^-1 s^-1, concentration(Co2+) 0.0005 M, Ki(4-Hydroxy-2-oxohexanoate) 0.01651 ± 0.00375 M, kcat 229.4 ± 3.65 s^-1
Thermus thermophilus: 4-hydroxy-2-oxohexanoate aldolase (EC 4.1.3.43).
  - 4-Hydroxy-2-oxohexanoate => Propanal + Pyruvate; rate law Michaelis-Menten; recombinant; pH 8, 25 °C; kcat/Km(4-Hydroxy-2-oxohexanoate) 1.3e+05 ± 100 M^-1 s^-1, Km(4-Hydroxy-2-oxohexanoate) 3.7e-05 ± 3e-06 M, kcat 0.5 ± 0.01 s^-1, concentration(Co2+) 0.001 M, concentration(unknown compound) 0.01 mg/ml
Thermus thermophilus: 4-hydroxy-2-oxohexanoate aldolase (EC 4.1.3.43), TTHB246 (Q53WI0). Source: Protein-protein interactions and substrate channeling in orthologous and chimeric aldolase-dehydrogenase complexes (PMID 22316175).
  - 4-Hydroxy-2-oxohexanoate => Pyruvate + Propanal; cofactor Co2+; rate law Michaelis-Menten; recombinant; pH 8, 25 °C; kcat/Km(4-Hydroxy-2-oxohexanoate) 5.2e+04 ± 5000 M^-1 s^-1, concentration(unknown compound) 0.01 mg/ml, kcat 1.1 ± 0.03 s^-1, concentration(Co2+) 0.001 M, Km(4-Hydroxy-2-oxohexanoate) 0.00021 ± 1.5e-05 M
Thermus thermophilus: 4-hydroxy-2-oxohexanoate aldolase (EC 4.1.3.43), TTHB246 (Q53WI0), bphJ (Q79AF6), TTHB246 (Q53WI0). Source: Protein-protein interactions and substrate channeling in orthologous and chimeric aldolase-dehydrogenase complexes (PMID 22316175).
  - 4-Hydroxy-2-oxohexanoate => Propanal + Pyruvate; cofactor Co2+; rate law Michaelis-Menten; recombinant; pH 8, 25 °C; Km(4-Hydroxy-2-oxohexanoate) 0.000218 ± 1.1e-05 M, concentration(unknown compound) 0.01 mg/ml, concentration(Co2+) 0.001 M, kcat/Km(4-Hydroxy-2-oxohexanoate) 1e+05 ± 500 M^-1 s^-1, kcat 2.2 ± 0.04 s^-1